MNXR167311: reaction in the MetaNetX namespace

Reaction: (5Z,8Z,11Z,14Z)-eicosatetraenoyl-CoA (MNXM1104493) + 1-(9Z-octadecenoyl)-sn-glycero-3-phosphate (MNXM734215) = 1-(9Z)-octadecenoyl-2-(5Z,8Z,11Z,14Z)-eicosatetraenoyl-sn-glycero-3-phosphate (MNXM66680) + CoA (MNXM727276)
Mass and charge balanced.
Compounds:
- (5Z,8Z,11Z,14Z)-eicosatetraenoyl-CoA (MNXM1104493; chebi:57368), C41H62N7O17P3S, charge -4, SMILES CCCCC/C=C\C/C=C\C/C=C\C/C=C\CCCC(=O)SCCNC(=O)CCNC(=O)[C@H](O)C(C)(C)COP(=O)([O-])OP(=O)([O-])OC[C@H]1O[C@@H](N2C=NC3=C2N=CN=C3N)[C@H](O)[C@@H]1OP(=O)([O-])[O-]
- 1-(9Z-octadecenoyl)-sn-glycero-3-phosphate (MNXM734215; chebi:74544), C21H39O7P, charge -2, SMILES CCCCCCCC/C=C\CCCCCCCC(=O)OC[C@@H](O)COP(=O)([O-])[O-]
- 1-(9Z)-octadecenoyl-2-(5Z,8Z,11Z,14Z)-eicosatetraenoyl-sn-glycero-3-phosphate (MNXM66680; chebi:74928), C41H69O8P, charge -2, SMILES CCCCC/C=C\C/C=C\C/C=C\C/C=C\CCCC(=O)O[C@H](COC(=O)CCCCCCC/C=C\CCCCCCCC)COP(=O)([O-])[O-]
- CoA (MNXM727276; chebi:57287), C21H32N7O16P3S, charge -4, SMILES CC(C)(COP(=O)([O-])OP(=O)([O-])OC[C@H]1O[C@@H](N2C=NC3=C2N=CN=C3N)[C@H](O)[C@@H]1OP(=O)([O-])[O-])[C@@H](O)C(=O)NCCC(=O)NCCS

The same reaction in each source database:
- Rhea 37443: 1-(9Z-octadecenoyl)-sn-glycero-3-phosphate + (5Z,8Z,11Z,14Z)-eicosatetraenoyl-CoA = 1-(9Z)-octadecenoyl-2-(5Z,8Z,11Z,14Z)-eicosatetraenoyl-sn-glycero-3-phosphate + CoA
